AKT1S1 (AKT1 substrate 1 (proline-rich))
Signalling relations curated in SPIKE. Organism: Homo sapiens.

Upstream: AKT1 inhibits (-) AKT1S1 by phosphorylation [Sancak 2007, PMID 17386266]
Upstream: MTOR inhibits (-) AKT1S1 by phosphorylation [Oshiro 2007, PMID 17517883] [Fonseca 2007, PMID 17604271] [Thedieck 2007, PMID 18030348] [Wang 2008, PMID 18372248]
Upstream: 14-3-3 inhibits (-) AKT1S1 by physical interaction [Wang 2008, PMID 18372248]
Upstream: AKT3 inhibits (-) AKT1S1 by phosphorylation [Madhunapantula 2007, PMID 17440074]
Downstream: AKT1S1 inhibits (-) RPTOR by physical interaction [Sancak 2007, PMID 17386266] [Wang 2007, PMID 17510057] [Thedieck 2007, PMID 18030348]
Downstream: AKT1S1 inhibits (-) MTOR by indirect [Thedieck 2007, PMID 18030348] [Wang 2007, PMID 17510057] [Oshiro 2007, PMID 17517883] [Sancak 2007, PMID 17386266]
Interacts with: YWHAZ [PMID 15161933]; TCEA2 (IP) [PMID 16169070]; ITGB3BP (Y2H) [PMID 16169070, 17145710]; EIF6 (IP) [PMID 16169070]